Curated chemical-gene interactions, Comparative Toxicogenomics Database
Organism: Homo sapiens

The compound results in increased expression of mRNA:
- ATG12, ATG16L1, ATG3, BECN1, SMAD1, SMAD2, SMAD3, SMAD4, TGFBR1, TGFBR2 (PMID 25268046)
- ABCB1, CYP3A4 (PMID 26238175)
- CYP2B6, NR1I3 (PMID 25625231)

The compound results in decreased activity of protein:
- UGT1A3, UGT1A6, UGT1A7, UGT1A8, UGT1A9, UGT2B15, UGT2B7 (PMID 35063619)
- CYP1A1, CYP3A4 (PMID 21053930)
- ABCC1 (PMID 15670588)
- CYP1A2 (PMID 20806393)
- GSTP1 (PMID 15041478)

The compound results in increased expression of protein:
- ATG12, ATG16L1, ATG3, BECN1 (PMID 25268046)
- BAX, CDKN1A (PMID 25450235)
- EPAS1, HIF1A (PMID 17973296)
- ABCB1 (PMID 34217736)

The compound results in decreased expression of protein:
- BCL2, BCL2L1, CCND1, CDK4, CDK6 (PMID 25450235)
- NFE2L2 (PMID 29113808)

The compound results in decreased phosphorylation of protein:
- MTOR, RB1, RPS6KB1 (PMID 25450235)
- AKT1 (PMID 18455702)

The compound results in increased phosphorylation of protein:
- SMAD1, SMAD2, SMAD3 (PMID 25268046)

The compound results in increased activity of protein:
- ABCB1 (PMID 34217736)
- CYP3A4 (PMID 31756459)

The compound results in increased cleavage of protein:
- CASP3 (PMID 25450235)
- PARP1 (PMID 18455702)

The compound results in decreased expression of mRNA:
- SMAD6, SMAD7 (PMID 25268046)

The compound affects the localization of protein:
- NR1I3 (PMID 25625231)

Interactions in context:
- the compound inhibits the reaction [Elacridar inhibits the reaction [ABCB1 protein results in decreased uptake of Daunorubicin]] (PMID 34217736)
- Verapamil promotes the reaction [the compound results in increased activity of ABCB1 protein] (PMID 34217736)
- [ATG12 mutant form co-treated with the compound] results in decreased activity of CASP3 protein (PMID 25268046)
- LY2109761 inhibits the reaction [the compound results in increased expression of ATG12 protein] (PMID 25268046)
- SMAD4 mutant form inhibits the reaction [the compound results in increased expression of ATG12 protein] (PMID 25268046)
- [ATG16L1 mutant form co-treated with the compound] results in decreased activity of CASP3 protein (PMID 25268046)
- LY2109761 inhibits the reaction [the compound results in increased expression of ATG16L1 protein] (PMID 25268046)
- SMAD4 mutant form inhibits the reaction [the compound results in increased expression of ATG16L1 protein] (PMID 25268046)
- [ATG3 mutant form co-treated with the compound] results in decreased activity of CASP3 protein (PMID 25268046)
- LY2109761 inhibits the reaction [the compound results in increased expression of ATG3 protein] (PMID 25268046)
- SMAD4 mutant form inhibits the reaction [the compound results in increased expression of ATG3 protein] (PMID 25268046)
- [BECN1 mutant form co-treated with the compound] results in decreased activity of CASP3 protein (PMID 25268046)
- LY2109761 inhibits the reaction [the compound results in increased expression of BECN1 protein] (PMID 25268046)
- SMAD4 mutant form inhibits the reaction [the compound results in increased expression of BECN1 protein] (PMID 25268046)
- the compound inhibits the reaction [[Tetradecanoylphorbol Acetate co-treated with Calcimycin] results in increased activity of CASP1 protein] (PMID 23535185)
- the compound inhibits the reaction [[Tetradecanoylphorbol Acetate co-treated with Calcimycin] results in increased expression of CXCL8 mRNA] (PMID 23535185)
- the compound inhibits the reaction [Tetrachlorodibenzodioxin results in increased expression of CYP1A1 mRNA] (PMID 17090139)
- the compound inhibits the reaction [Tetrachlorodibenzodioxin results in increased expression of CYP1A1 protein] (PMID 17090139)
- the compound inhibits the reaction [Tetrachlorodibenzodioxin results in increased expression of CYP1A2 mRNA] (PMID 17090139)
- the compound binds to and results in decreased activity of CYP1B1 protein (PMID 21053930)
- the compound inhibits the reaction [CYP2C9 protein results in increased hydroxylation of Flurbiprofen] (PMID 21053930)
- the compound inhibits the reaction [[CYP3A4 protein results in increased oxidation of Midazolam] which results in increased chemical synthesis of 4-hydroxymidazolam] (PMID 21053930)
- the compound promotes the reaction [[CYP3A4 protein results in increased oxidation of Midazolam] which results in increased chemical synthesis of 1-hydroxymethylmidazolam] (PMID 21053930)
- [the compound results in increased activity of CYP3A4 protein] which results in increased metabolism of Midazolam (PMID 31756459)
- [[the compound results in increased activity of CYP3A4 protein] which results in increased metabolism of Midazolam] which results in increased chemical synthesis of 1-hydroxymethylmidazolam (PMID 31756459)
- the compound inhibits the reaction [EGF protein results in increased phosphorylation of EGFR protein] (PMID 25625231)
- the compound inhibits the reaction [EGF protein results in increased phosphorylation of ELK1 protein] (PMID 25625231)
- the compound promotes the reaction [Oxygen deficiency promotes the reaction [HIF1A protein binds to EP300 protein]] (PMID 20153296)
- ferrous sulfate inhibits the reaction [the compound results in increased expression of EPAS1 protein] (PMID 17973296)
- Iron inhibits the reaction [the compound results in increased expression of EPAS1 protein] (PMID 17973296)
- the compound results in decreased expression of and results in decreased activity of GLO1 protein (PMID 29113808)
- ferrous sulfate inhibits the reaction [the compound results in increased expression of HIF1A protein] (PMID 17973296)
- the compound promotes the reaction [Oxygen deficiency results in increased expression of HIF1A protein] (PMID 20153296)
- Iron inhibits the reaction [the compound results in increased expression of HIF1A protein] (PMID 17973296)
- the compound inhibits the reaction [TNF protein results in increased expression of ICAM1 protein] (PMID 16987811)
- the compound inhibits the reaction [[Tetradecanoylphorbol Acetate co-treated with Calcimycin] results in increased expression of IL1B mRNA] (PMID 23535185)
- the compound inhibits the reaction [[Tetradecanoylphorbol Acetate co-treated with Calcimycin] results in increased expression of IL6 mRNA] (PMID 23535185)
- the compound promotes the reaction [NCOA1 protein binds to NR1I2 protein] (PMID 26238175)
- the compound promotes the reaction [NCOA2 protein binds to NR1I2 protein] (PMID 26238175)
- the compound promotes the reaction [NCOA3 protein binds to NR1I2 protein] (PMID 26238175)
- the compound inhibits the reaction [[Tetradecanoylphorbol Acetate co-treated with Calcimycin] results in increased degradation of NFKBIA protein] (PMID 23535185)
- the compound binds to and results in increased activity of NR1I2 protein (PMID 26238175)
- the compound inhibits the reaction [[Tetradecanoylphorbol Acetate co-treated with Calcimycin] affects the localization of RELA protein] (PMID 23535185)
- the compound inhibits the reaction [TNF protein results in increased expression of SELE protein] (PMID 16987811)
- LY2109761 inhibits the reaction [the compound results in increased phosphorylation of SMAD1 protein] (PMID 25268046)
- LY2109761 inhibits the reaction [the compound results in increased phosphorylation of SMAD2 protein] (PMID 25268046)
- LY2109761 inhibits the reaction [the compound results in increased phosphorylation of SMAD3 protein] (PMID 25268046)
- the compound inhibits the reaction [Oxygen deficiency results in increased phosphorylation of STAT3 protein] (PMID 20153296)
- the compound inhibits the reaction [[Tetradecanoylphorbol Acetate co-treated with Calcimycin] results in increased expression of TNF mRNA] (PMID 23535185)
- UGT1A1 protein results in increased glucuronidation of the compound (PMID 14557274)
- UGT1A10 protein results in increased glucuronidation of the compound (PMID 14557274)
- UGT1A7 protein results in increased glucuronidation of the compound (PMID 14557274)
- UGT1A8 protein results in increased glucuronidation of the compound (PMID 14557274)
- UGT1A9 protein results in increased glucuronidation of the compound (PMID 14557274)
- UGT2B15 protein results in increased metabolism of the compound (PMID 7835232)
- the compound promotes the reaction [Oxygen deficiency results in increased expression of and results in increased localization of VEGFA protein] (PMID 20153296)

Effects on cell and tissue processes:
- the compound inhibits the reaction [[Tetradecanoylphorbol Acetate co-treated with Calcimycin] results in increased activation of cysteine-type endopeptidase activity], in Mast Cells, Cell Line (PMID 23535185)
- ATG12 mutant form inhibits the reaction [the compound results in increased apoptotic process], in Hep G2 Cells (PMID 25268046)
- ATG16L1 mutant form inhibits the reaction [the compound results in increased apoptotic process], in Hep G2 Cells (PMID 25268046)
- ATG3 mutant form inhibits the reaction [the compound results in increased apoptotic process], in Hep G2 Cells (PMID 25268046)
- BECN1 mutant form inhibits the reaction [the compound results in increased apoptotic process], in Hep G2 Cells (PMID 25268046)
- the compound results in increased apoptotic process, in Hep G2 Cells (PMID 25268046)
- the compound results in increased apoptotic process, in HeLa Cells (PMID 29113808)
- [the compound results in increased activity of ABCB1 protein] which results in increased ATP hydrolysis activity, in Mouth, Epidermis, Cell Line, Tumor (PMID 34217736)
- Verapamil promotes the reaction [[the compound results in increased activity of ABCB1 protein] which results in increased ATP hydrolysis activity], in Mouth, Epidermis, Cell Line, Tumor (PMID 34217736)
- the compound results in increased autophagy, in Hep G2 Cells (PMID 25268046)
- the compound results in increased cell death, in Prostate, Cell Line, Tumor (PMID 18455702)
- the compound results in decreased cell migration, in HeLa Cells (PMID 29113808)
- ATG12 mutant form inhibits the reaction [the compound results in decreased cell population proliferation], in Hep G2 Cells (PMID 25268046)
- ATG16L1 mutant form inhibits the reaction [the compound results in decreased cell population proliferation], in Hep G2 Cells (PMID 25268046)
- ATG3 mutant form inhibits the reaction [the compound results in decreased cell population proliferation], in Hep G2 Cells (PMID 25268046)
- BECN1 mutant form inhibits the reaction [the compound results in decreased cell population proliferation], in Hep G2 Cells (PMID 25268046)
- the compound results in decreased cell population proliferation, in Hep G2 Cells (PMID 25268046)
- the compound results in decreased cell population proliferation, in HeLa Cells (PMID 29113808)
- the compound inhibits the reaction [[Tetradecanoylphorbol Acetate co-treated with Calcimycin] affects cellular calcium ion homeostasis], in Mast Cells, Cell Line (PMID 23535185)
- the compound results in decreased cellular metabolic process, in Hep G2 Cells (PMID 31756459)
- the compound inhibits the reaction [[Tetradecanoylphorbol Acetate co-treated with Calcimycin] results in increased histamine secretion by mast cell], in Mast Cells, Cell Line (PMID 23535185)
- the compound affects negative regulation of NF-kappaB transcription factor activity, in Mast Cells, Cell Line (PMID 23535185)
- the compound results in increased positive regulation of apoptotic process, in Cell Line, Tumor (PMID 25450235)
- the compound results in decreased positive regulation of cell population proliferation, in Cell Line, Tumor (PMID 25450235)
- the compound inhibits the reaction [[Tetradecanoylphorbol Acetate co-treated with Calcimycin] results in increased positive regulation of cytokine production involved in inflammatory response], in Mast Cells, Cell Line (PMID 23535185)
- the compound inhibits the reaction [[Tetradecanoylphorbol Acetate co-treated with Calcimycin] affects positive regulation of interleukin-1 beta production], in Mast Cells, Cell Line (PMID 23535185)
- the compound inhibits the reaction [[Tetradecanoylphorbol Acetate co-treated with Calcimycin] affects positive regulation of interleukin-6 production], in Mast Cells, Cell Line (PMID 23535185)
- the compound inhibits the reaction [[Tetradecanoylphorbol Acetate co-treated with Calcimycin] affects positive regulation of interleukin-8 production], in Mast Cells, Cell Line (PMID 23535185)
- the compound inhibits the reaction [[Tetradecanoylphorbol Acetate co-treated with Calcimycin] affects positive regulation of NF-kappaB transcription factor activity], in Mast Cells, Cell Line (PMID 23535185)
- the compound inhibits the reaction [[Tetradecanoylphorbol Acetate co-treated with Calcimycin] affects positive regulation of NIK/NF-kappaB signaling], in Mast Cells, Cell Line (PMID 23535185)
- the compound results in decreased positive regulation of protein kinase B signaling, in Cell Line, Tumor (PMID 25450235)
- the compound inhibits the reaction [[Tetradecanoylphorbol Acetate co-treated with Calcimycin] affects positive regulation of tumor necrosis factor production], in Mast Cells, Cell Line (PMID 23535185)
- the compound results in increased reactive oxygen species biosynthetic process, in HeLa Cells (PMID 29113808)
- the compound results in increased regulation of cell cycle, in Cell Line, Tumor (PMID 25450235)
- [the compound results in decreased secretion of Histamine] which results in decreased type I hypersensitivity mediated by mast cells, in Mast Cells, Cell Line (PMID 23535185)
- the compound results in decreased type I hypersensitivity mediated by mast cells, in Mast Cells, Cell Line (PMID 23535185)

Compound: galangin (MeSH C037032)
